Pathway figure: Transcriptome Profiling Reveals Th17-Like Immune Responses Induced in Zebrafish Bath-Vaccinated with a Live Attenuated Vibrio anguillarum
Paper: Transcriptome Profiling Reveals Th17-Like Immune Responses Induced in Zebrafish Bath-Vaccinated with a Live Attenuated Vibrio anguillarum . Hua Zhang, et al. PLoS One. 2013;8(9):e73871. PMC3762715, F5
Candidate Homo sapiens genes, from OCR of the figure and alias matching: RHOA, APC, GSK3B, CTNNB1, JUN

Caption: The genes related to Wnt signaling pathway were modulated after vaccination with the live attenuated V. anguillarum. Red: up-regulated, Green: down-regulated, Black: not found to be modulated. WNT: wingless-type MMTV integration site family, DKK1: Dickkopf homologue 1, LRP5/6: LDL-receptor-related protein 5/6, CK1: casein kinase, GSK3β: glycogen synthase kinase 3β, AXIN: axis inhibition protein, DVL: mammalian homologue of Drosophila dishevelled, APC : adenomatous polyposis coli, PKA: cAMP-dependent protein kinase catalytic subunit alpha, PS-1: presenilin 1, PYGO: legless CREB binding protein, LGS: pygopus CREB binding protein, TCF: T-cell factor, GRG:Groucho, CTBP: C-terminal binding protein, HDAC: histone deacetylases, STBM: VANGL planar cell polarity protein 2, DAAM: dishevelled associated activator of morphogenesis, RHOA: ras homolog family member A, RAC: ras-related C3 botulinum toxin substrate, ROCK: Rho-associated coiled-coil containing protein kinase, JNK: Jun N-terminal kinase, JUN: jun proto-oncogene, PLC: phospholipase C, PKC: protein kinase C, CAMKII: calcium calmodulin mediated kinase II, NFAT: nuclear factor of activated T cells.
